GMP biosynthesis via salvage pathway in Aliivibrio salmonicida (strain LFI1238) (Vibrio salmonicida (strain LFI1238))

Class: Purine metabolism

Sub-pathway: GMP from guanine
Step 1 of 1: Xanthine-guanine phosphoribosyltransferase, gene gpt (VSAL_I0975), UniProt B6EIE9, EC 2.4.2.-, 2.4.2.22
  guanine + 5-phospho-alpha-D-ribose 1-diphosphate => GMP + diphosphate [RHEA:25424]
  xanthine + 5-phospho-alpha-D-ribose 1-diphosphate => XMP + diphosphate [RHEA:10800]
  hypoxanthine + 5-phospho-alpha-D-ribose 1-diphosphate => IMP + diphosphate [RHEA:17973]
  Cofactors: Mg(2+)
  Location: Cell inner membrane; Peripheral membrane protein
  Function: Purine salvage pathway enzyme that catalyzes the transfer of the ribosyl-5-phosphate group from 5-phospho-alpha-D-ribose 1-diphosphate (PRPP) to the N9 position of the 6-oxopurines guanine and xanthine to form the corresponding ribonucleotides GMP (guanosine 5'-monophosphate) and XMP (xanthosine 5'-monophosphate), with the release of PPi. To a lesser extent, also acts on hypoxanthine.
  Evidence for the pathway: by sequence model
